HEXDC, hexosaminidase (glycosyl hydrolase family 20, catalytic domain) containing (Homo sapiens)
============================================================

Lipid-related gene in the LIPID MAPS Proteome Database (LMP006624). Gene ID 284004. UniProt Q8WVB3.

Synonyms: -
Map Location: 17q25.3
EC Number: 3.2.1.52
Catalytic Activity: Hydrolysis of terminal non-reducing N-acetyl- D-hexosamine residues in N-acetyl-beta-D-hexosaminides.
Enzyme Regulation: Inhibited by O-(2-acetamido-2-deoxy-D- glucopyranosylidene)amino N-phenylcarbamate (PUGNAc).
Function: Has hexosaminidase activity.
Similarity: Belongs to the glycosyl hydrolase 20 family.
Subcellular Location: Cytoplasm. Nucleus .
Subunit: Homodimer; disulfide-linked.
KEGG pathways: Other glycan degradation
GO function: beta-N-acetylhexosaminidase activity (IEA)
GO process: carbohydrate metabolic process (IEA)
GO component: cytoplasm (IEA); nucleus (IEA)
Domains: Glycoside hydrolase family 20, catalytic core; Glycoside hydrolase superfamily; Glycoside hydrolase, catalytic domain